NAD(+) biosynthesis in Thermodesulfovibrio yellowstonii (strain ATCC 51303 / DSM 11347 / YP87)

Class: Cofactor biosynthesis

Sub-pathway: quinolinate from iminoaspartate
Step 1 of 1: Quinolinate synthase, gene nadA (THEYE_A0564), UniProt B5YJJ2, EC 2.5.1.72
  iminosuccinate + dihydroxyacetone phosphate => quinolinate + phosphate + 2 H2O + H(+) [RHEA:25888]
  Cofactors: [4Fe-4S] cluster
  Location: Cytoplasm
  Evidence for the pathway: by sequence model
